# The Pore-forming Fengycin (Fengycin) Family (TC 1.D.115)

Transporter Classification Database family. Class 1: Channels/Pores; subclass 1.D: Non-Ribosomally Synthesized Channels.

The Pore-forming Fengycin (Fengycin) Family

Fengycin is an antifungal lipopeptide complex produced by Bacillus subtilis strain F-29-3. It inhibits filamentous fungi but is ineffective against yeast and bacteria. Inhibition is antagonized by sterols, phospholipids and oleic acid, whereas two other unsaturated fatty acids increase the antifungal effect (Vanittanakom et al. 1986). Fengycin consists of two main components differing by one amino acid exchange. Fengycin A is composed of 1 D-Ala, 1 L-Ile, 1 L-Pro, 1 D-allo-Thr, 3 L-Glx, 1 D-Tyr, 1 L-Tyr, 1 D-Orn, whereas in fengycin B the D-Ala is replaced by D-Val. The lipid moiety of both analogs is more variable, as fatty acids have been identified as anteiso-pentadecanoic acid (ai-C15), iso-hexadecanoic acid (i-C16), n-hexadecanoic acid (n-C16), and there is evidence for further saturated and unsaturated residues up to C18 (Vanittanakom et al. 1986).

The one-sided addition of fengycin (FE) to planar lipid bilayers mimicking target fungal cell membranes up to 0.1 to 0.5 muM in the membrane bathing solution leads to the formation of well-defined and well-reproducible single-ion channels of various conductances in the picosiemens range (Zakharova et al. 2019). FE channels were characterized by asymmetric conductance-voltage characteristics. Membranes treated with FE showed nonideal cationic selectivity in potassium chloride bathing solutions. The membrane conductance induced by FE increased with the second power of the lipopeptide aqueous concentration, suggesting that at least FE dimers are involved in the formation of conductive subunits. Pore formation was not distinctly affected by the molecular shape of membrane lipids but strongly depended on the presence of negatively charged species in the bilayer. FE channels showed weakly pronounced voltage gating. Small molecules known to modify the transmembrane distribution of electrical potential and the lateral pressure profile can modulate the channel-forming activity of FE. The observed effects of membrane modifiers were attributed to changes in lipid packing and lipopeptide oligomerization in the membrane (Zakharova et al. 2019).